A compound

Properties
- Formula: C6H14
- Exact mass: 86.1096
- Mol weight: 86.18

Classification
- Lipids > FA  Fatty acyls > FA11 Hydrocarbons

This compound is n-Hexane.
KEGG compound C11271
Also called: Hexane

Cross-references
- CAS: 110-54-3
- PubChem: 13448
- LIPIDMAPS: LMFA11000007
- KNApSAcK: C00049006
- PDB-CCD: HEX[PDBj]
- NIKKAJI: J1.977A
